# Efnb2
Organism: Rattus norvegicus

Receptors in cell-cell communication lists:
1. Epha3 (Ephrin type-A receptor 3): listed by ConnectomeDB2025; inferred from the human pair; PMID 8559144
2. Epha4: listed by ConnectomeDB2025; inferred from the human pair; PMID 12761826, 22568954
3. Epha6 (Ephrin type-A receptor 6): listed by ConnectomeDB2025; inferred from the human pair; PMID 10648835
4. Ephb1 (Ephrin type-B receptor 1): listed by ConnectomeDB2025; inferred from the human pair; PMID 15777695, 22568954, 8559144
5. Ephb2: listed by ConnectomeDB2025; inferred from the human pair; PMID 11780069, 18713744, 22568954
6. Ephb3: listed by ConnectomeDB2025; inferred from the human pair; PMID 22568954
7. Ephb4: listed by ConnectomeDB2025; inferred from the human pair; PMID 12051776, 16357318, 22568954, 24348920, 7534404, 9718367
8. Ephb6 (Ephrin type-B receptor 6): listed by ConnectomeDB2025; inferred from the human pair; PMID 10648835, 22568954
9. Grm1 (Metabotropic glutamate receptor 1): listed by ConnectomeDB2025; PMID 15745950
10. Grm5 (Metabotropic glutamate receptor 5): listed by ConnectomeDB2025; PMID 15745950